MNXR200113: reaction in the MetaNetX namespace

Reaction: prefumagillin + O2 = prefumagillin aldehyde + acetaldehyde
Mass and charge balanced.
Compounds:
- prefumagillin (MNXM1378289; chebi:193520), C28H38O5, charge 0, SMILES C/C=C/C=C/C=C/C=C/C=C/C(=O)O[C@@H]1CC[C@]2(CO2)[C@@H]([C@@]2(C)O[C@@H]2CC=C(C)C)[C@@H]1OC
- O2 (MNXM735438; chebi:15379), O2, charge 0, SMILES O=O
- prefumagillin aldehyde (MNXM1559898; metacycM:CPD-26045), C26H34O6, charge 0, SMILES CO[C@@H]1[C@H](OC(=O)/C=C/C=C/C=C/C=C/C=O)CC[C@]2(CO2)[C@H]1[C@@]1(C)O[C@@H]1CC=C(C)C
- acetaldehyde (MNXM75; chebi:15343), C2H4O, charge 0, SMILES CC=O

The same reaction in each source database:
- MetaCyc RXN-23543: prefumagillin + dioxygen => prefumagillin aldehyde + acetaldehyde
